This schematic illustrates five major disorders driven by sphingolipid metabolic dysregulation, with Cer as a central mediator
Sphingolipids in human disease: organ-specific pathologies, chain-length-dependent effects, and translational implications. Lili Kong, et al. J Transl Med. 2026;24(NA). PMC13085703, F3

This schematic illustrates five major disorders driven by sphingolipid metabolic dysregulation, with Cer as a central mediator. A) ACVD: High-fat diet induces gut microbiota dysbiosis, elevating pro-inflammatory Cer(d18:1/16:0) and activating NLRP3 inflammasome, leading to plaque instability. B) AIS​​: Progresses through acute (excitotoxicity, ROS, BBB disruption), subacute (neuroinflammation), and reparative phases, where Cer-mediated mitochondrial apoptosis impairs recovery. C) STEMI: Features atherosclerotic plaque rupture, Ox-LDL accumulation, Cer-driven platelet activation, and thrombosis. D) HF: Chronic hypoperfusion induces neuroinflammation, oxidative stress, and neuronal death, accompanied by decreased Cer(d16:1/24:0) levels. E) VaD: Myocardial stress (e.g., ischemia/diabetes) activates nSMase-mediated Cer generation, inhibiting Akt/PKB and PPARα/PGC-1α pathways, disrupting glucose/fatty acid metabolism, and promoting mitochondrial apoptosis via caspase-3 activation

Candidate Homo sapiens genes, from OCR of the figure and alias matching: NLRP3, BAX, PPARA
